Signalling family: PTN signalling
Organism: Mus musculus
Source: CellChatDB v2

Ligand -> receptor pairs (+ joins subunits):
1. Ptn -> Ptprz1 (secreted signaling; PMID 28356350, 25620911)
2. Ptn -> Sdc1 (secreted signaling; PMID 28356350, 25620911)
3. Ptn -> Sdc2 (secreted signaling; PMID 28356350, 25620911)
4. Ptn -> Sdc3 (secreted signaling; PMID 28356350, 25620911)
5. Ptn -> Sdc4 (secreted signaling; PMID 28356350, 25620911)
6. Ptn -> Itgav+Itgb3 (secreted signaling; PMID 28356350, 25620911)
7. Ptn -> Ncl (secreted signaling; PMID 28356350, 25620911)
8. Ptn -> Alk (secreted signaling; PMID 28356350, 25620911)

Ligand-side genes: Ptn (Pleiotrophin)
Receptor genes: Alk (ALK tyrosine kinase receptor); Itgav (Integrin alpha-V); Itgb3 (Integrin beta-3); Ncl; Ptprz1 (Receptor-type tyrosine-protein phosphatase zeta); Sdc1 (Syndecan-1); Sdc2 (Syndecan-2); Sdc3 (Syndecan-3); Sdc4 (Syndecan-4)